MNXR123211: maltodextrin phosphorylase

Reaction: alpha-maltotriose + alpha-D-glucose 1-phosphate = alpha-maltotetraose + phosphate
Mass and charge balanced.
Compounds:
- alpha-maltotriose (MNXM1104527; chebi:27931), C18H32O16, charge 0, SMILES OC[C@H]1O[C@H](O[C@H]2[C@H](O)[C@@H](O)[C@@H](O[C@H]3[C@H](O)[C@@H](O)[C@@H](O)O[C@@H]3CO)O[C@@H]2CO)[C@H](O)[C@@H](O)[C@@H]1O
- alpha-D-glucose 1-phosphate (MNXM1364214; chebi:58601), C6H11O9P, charge -2, SMILES O=P([O-])([O-])O[C@H]1O[C@H](CO)[C@@H](O)[C@H](O)[C@H]1O
- alpha-maltotetraose (MNXM1104617; chebi:61988), C24H42O21, charge 0, SMILES OC[C@H]1O[C@H](O[C@H]2[C@H](O)[C@@H](O)[C@@H](O[C@H]3[C@H](O)[C@@H](O)[C@@H](O[C@H]4[C@H](O)[C@@H](O)[C@@H](O)O[C@@H]4CO)O[C@@H]3CO)O[C@@H]2CO)[C@H](O)[C@@H](O)[C@@H]1O
- phosphate (MNXM9; chebi:43474), HO4P, charge -2, SMILES [H]OP(=O)([O-])[O-]
EC numbers: 2.4.1.1 (glycogen phosphorylase)

The same reaction in each source database:
- MetaCyc RXN0-5182: maltotetraose + phosphate => maltotriose + alpha-D-glucopyranose 1-phosphate
- Rhea 29691: alpha-maltotetraose + phosphate = alpha-maltotriose + alpha-D-glucose 1-phosphate
- SABIO-RK 11474: Phosphate + Maltotetraose = alpha-D-Glucose 1-phosphate + Maltotriose
- ModelSEED rxn26127 (maltodextrin phosphorylase; RXN0-5182.c): Phosphate + Maltotetraose = Glucose-1-phosphate + Amylotriose
- ModelSEED rxn28670 (maltodextrin phosphorylase; RXN0-5182.d): Phosphate + Maltotetraose = Glucose-1-phosphate + Amylotriose
- ModelSEED rxn33137 (RXN0-5182; maltodextrin phosphorylase; rxn1429_v): Phosphate + Maltotetraose = Glucose-1-phosphate + Amylotriose
